# C6a-C7x:O6a+*-*+O7x:C1y+O6a-C1y+O6a; O1a-O7x:*-C7x:C1c-C1y
KEGG reaction class RC02135 (atom-type changes at the reaction centre, the different atoms and the matched atoms)

Substrate-product pairs
- Limonoate / Limonoate D-ring-lactone
- Limonin / Limonoate A-ring-lactone

Reactions
- Limonoate D-ring-lactone + H2O <=> Limonoate (R03624)
- Limonin + H2O <=> Limonoate A-ring-lactone (R08462)
